Pathway figure: Chemogenomic profiling to understand the antifungal action of a bioactive aurone compound
Paper: Chemogenomic profiling to understand the antifungal action of a bioactive aurone compound. Fatmah M. Alqahtani, et al. PLoS One. 2019;14(12):e0226068. PMC6905557, F6
Automatic matches of the figure's words to Homo sapiens gene names (unchecked): MCM2, GPN2, ORC4, MLH3, RFC1, BUB1, PKP1, CIB3, CDC42

Caption: A) The functionally grouped network of KEGG pathway and gene ontology terms that are presented as nodes and linked to each other based on the similarity of their associated genes using ClueGo app along with Cytoscape software. B) Magnification of the highest significant node revealed the most significant node as the cell cycle pathway (P ≤ 0.001). The square node represents the KEGG pathway, the circle nodes represent biological processes, and triangle nodes represent molecular function, while the colors denote clustered genes associated with the biological category and the size of node represents the P values (0.05 as cutoff value). CluePedia app shows the genes for each node where the thickness of edges reflects the GO evidence code (thick line is based on experimental evidence whereas thin line is inferred from electronic annotation).
